MNXR99383: Fatty acid biosynthesis (n-C10:0ACP)

Reaction: malonyl-CoA + 2 NADPH + Octanoyl-ACP (n-C8:0ACP) = CO2 + 2 NADP(+) + CoA + Decanoyl-ACP (n-C10:0ACP) + H2O
Not balanced or not checked.

The same reaction in each source database:
- BiGG FAS100ACP (Fatty acid biosynthesis (n-C10:0ACP)): CO2 CO2 + Coenzyme A + Decanoyl-ACP (n-C10:0ACP) + H2O H2O + 2 Nicotinamide adenine dinucleotide phosphate = 3 H+ + Malonyl CoA C24H33N7O19P3S + 2 Nicotinamide adenine dinucleotide phosphate - reduced + Octanoyl-ACP (n-C8:0ACP)
